Pathway figure: Autocrine functions of VEGF in breast tumor cells
Paper: Autocrine functions of VEGF in breast tumor cells. Martine Perrot-Applanat, et al. Cell Adh Migr. 2012 Nov 1;6(6):547-553. PMC3547902, F2
Candidate Homo sapiens genes, from OCR of the figure and alias matching: NRP1, SEMA3A, NRP2, ASB1
Candidate Mus musculus genes, from OCR of the figure and alias matching: Nrp1, Sema3a, Nrp2, Asb1

Caption: Figure 2. Schematic representation of molecular complexes involving neuropilins of the plasma membrane of cancer and/or endothelial cells. (A) Interaction between VEGF and neuropilin/VEGF receptor complexes; (B) interaction between class3 semaphorin and neuropilin/plexin complexes; (D) interaction between VEGF and neuropilin/integrin complexes. Oligomerization of NRPs molecule is induced by VEGF or SEMA3A as mentioned in via MAM domain (yellow box). NRPs forms complex with VEGFR (A) or plexin (B) to induce angiogenesis or repulsion and apoptosis. (C) Competition between VEGF and class3 semaphorin for neuropilin binding and activation of signaling pathway. Competition of VEGF and SEMA3A occurs at the level of b1 domain in NRP1. This mechanism is particularly relevant in tumor cell migration. (D) NRPs also participate in cell adhesion via α5β1, αvβ5 and α6β1 integrins. NRPs can also induce independent activities via interaction of the SEA domain with NIP/GIPS.
